Pentose phosphate pathway in Badhamia polycephala (Many-headed slime mold) (Physarum polycephalum)

Class: Carbohydrate degradation

Member: Transketolase, gene tkt, UniProt A6YB01, EC 2.2.1.1
  D-sedoheptulose 7-phosphate + D-glyceraldehyde 3-phosphate = aldehydo-D-ribose 5-phosphate + D-xylulose 5-phosphate [RHEA:10508]
  Cofactors: Mg(2+), Ca(2+), Mn(2+), Co(2+), thiamine diphosphate
  Evidence for the pathway: curator inference
